# Malathion (USP)
KEGG drug D00534
Also called: Ovide (TN)

## Properties
* Formula: C10H19O6PS2
* Exact mass: 330.0361
* Mol weight: 330.36

## Efficacy
* Pediculicide, Cholinesterase inhibitor

## Diseases
* Head lice

## Targets
* cholinesterase (BChE)

## Classification
* Anatomical Therapeutic Chemical (ATC) classification > P ANTIPARASITIC PRODUCTS, INSECTICIDES AND REPELLENTS > P03 ECTOPARASITICIDES, INCL. SCABICIDES, INSECTICIDES AND REPELLENTS > P03A ECTOPARASITICIDES, INCL. SCABICIDES > P03AX Other ectoparasiticides, incl. scabicides > P03AX03 Malathion
* USP drug classification > Dermatological Agents > Pediculicides/Scabicides > Malathion

## Comment
* Irreversible cholinesterase inhibitor
* Organophosphorous, Phosphorodithioate
* Same as: C07497
* ATC code: P03AX03
* Product: D00534<US>

## Cross-references
* CAS: 121-75-5
* PubChem: 7847600
* ChEBI: 6651
* LigandBox: D00534
* NIKKAJI: J381F
